iUMN146_1321: Exchange
Organism: Escherichia coli UM146
3 reactions and 3 genes.

- O-Acetyl-L-serine + Thiosulfate => Acetate + S-Sulfo-L-cysteine in the cytosol. O-acetyl-L-serine sulfhydrylase (EC 2.5.1.47), encoded by cysM. Rhea 30891, 30893; KEGG R03132; MetaNetX MNXR95415.
- 2 Reduced glutathione + Hydrogen peroxide => Oxidized glutathione + 2 H2O in the cytosol. Glutathione peridoxase (EC 1.11.1.9), encoded by btuE. Rhea 16833, 16836; KEGG R00274; MetaNetX MNXR100446.
- Agmatine [periplasm] + Putrescine [cytosol] <=> Agmatine [cytosol] + Putrescine [periplasm]. Agmatine/putrescine antiporter (periplasm), encoded by UM146_14635. MetaNetX MNXR95553.

Genes: cysM, btuE, UM146_14635